ARL6 (ADP-ribosylation factor-like 6)
Signalling relations curated in SPIKE. Organism: Homo sapiens.

- Interacts with: ARL6IP1 (IP) [PMID 16189514]; ARL6IP4 (IP) [PMID 16189514]; ARL6IP5 (IP) [PMID 16189514]